Kinetic measurements of one enzymatic reaction
Homo sapiens: ceramidase (EC 3.5.1.23), ASAH2 (Q9NR71). Source: Identification of a novel amidase motif in neutral ceramidase (PMID 16229686).
  - forward direction; rate law Michaelis-Menten; recombinant; pH 7.5, 37 °C; concentration(unknown compound) 0.6 mg/ml, Vmax 1.133e-08 ± 2.5e-09 mol s^-1 g^-1, concentration(D-Erythro-dodecanoyl-7-nitrobenz-2-oxa-1,3-diazolylceramide) 0 to 0.0002 M, Km(D-Erythro-dodecanoyl-7-nitrobenz-2-oxa-1,3-diazolylceramide) 6.01e-05 ± 4.5e-06 M

Reaction: H2O + D-Erythro-dodecanoyl-7-nitrobenz-2-oxa-1,3-diazolylceramide <-> Sphingosine + N-[12-(7-Nitrobenzo-2-oxa-1,3-diazolyl)amino]dodecanoic acid (SABIO-RK)